Gluconeogenesis in Ruthia magnifica subsp. Calyptogena magnifica

Class: Carbohydrate biosynthesis

Member: Triosephosphate isomerase, gene tpiA (Rmag_1076), UniProt A1AXX3, EC 5.3.1.1
  D-glyceraldehyde 3-phosphate = dihydroxyacetone phosphate [RHEA:18585]
  Location: Cytoplasm
  Evidence for the pathway: by sequence model
